Ligand: SM-122
Type: synthetic organic

Targets:
baculoviral IAP repeat containing 2 [BIRC2] (inhibitor, inhibition; pKi 9.0; human; PMID 19049347)
baculoviral IAP repeat containing 3 [BIRC3] (inhibitor, inhibition; pKi 8.7; human; PMID 19049347)
X-linked inhibitor of apoptosis [XIAP] (inhibitor, inhibition; pKi 7.6; human; PMID 19049347)